WDHD1 (Homo sapiens): relations recorded in Comparative Toxicogenomics Database
This database curates links between chemicals and genes. Its gene-to-gene pairs are inferred by rule, often only because both genes are linked to the same chemical, so the cited papers may not show a direct effect.

WDHD1 has its expression controlled by EGF [PMID 24758408]; FGF2 [PMID 37664457]; INS [PMID 28628672]; NOG [PMID 27188386]; PIK3CA [PMID 20453058].
WDHD1 has its state changed by AQP7 [PMID 11972053, 32406909]; AQP9 [PMID 11972053, 19341753, 32406909]; AS3MT [PMID 28537708, 32406909]; CTSL [PMID 23968587, 32406909]; GSTO1 [PMID 16930657, 32406909]; PNP [PMID 12928150, 19248796, 32406909]; SLCO1B1 [PMID 16479312, 32406909].
WDHD1 is affected by (+)-catechin [PMID 24763279]; (-)-demecolcine [PMID 23649840]; (-)-epigallocatechin 3-gallate [PMID 22079256]; 17beta-estradiol [PMID 19167446, 24758408]; 2,3,7,8-tetrachlorodibenzodioxine [PMID 20106945, 21570461, 21632981, 22574217]; 2-palmitoylglycerol [PMID 37199045]; 3-isobutyl-1-methyl-7H-xanthine [PMID 28628672]; CGP 52608 [PMID 28238834]; Copper [PMID 20971185]; Dasatinib [PMID 20579391]; Enterolactone [PMID 19167446]; FR900359 [PMID 37730182]; Lactic Acid [PMID 30851411]; N(alpha)-methyl-L-tryptophan [PMID 31054353]; Resveratrol [PMID 19167446]; Vincristine [PMID 23649840]; aflatoxin B1 [PMID 20106945]; aflatoxin M1 [PMID 30928695]; all-trans-retinoic acid [PMID 18230668, 23724009, 33167477]; arsenite(3-) [PMID 32406909]; atrazine [PMID 22378314]; avobenzone [PMID 31016361]; benzo[a]pyrene [PMID 27901495, 32234424]; benzo[a]pyrene diol epoxide I [PMID 20382639]; bis(2-ethylhexyl) phthalate [PMID 31163220].
WDHD1 is affected by bisphenol A [PMID 25181051, 28628672, 29275510, 37567409]; bisphenol F [PMID 28628672]; caffeine [PMID 35688186]; calcitriol [PMID 21592394]; carbamazepine [PMID 25979313]; cisplatin [PMID 27594783]; cobalt dichloride [PMID 19320972]; copper(II) sulfate [PMID 19549813]; coumestrol [PMID 19167446]; cyclosporin A [PMID 20106945, 21632981, 25562108]; dexamethasone [PMID 28628672]; dicrotophos [PMID 28302478]; dioxygen [PMID 26516004]; dorsomorphin [PMID 27188386]; indometacin [PMID 28628672]; ivermectin [PMID 32959892]; lead(0) [PMID 28903495]; methyl methanesulfonate [PMID 23649840]; methylmercury chloride [PMID 28001369]; paracetamol [PMID 22230336, 33387578]; phenobarbital [PMID 19159669, 23091169]; phenylmercury acetate [PMID 26272509, 27188386]; potassium chromate [PMID 22079256]; progesterone [PMID 18070364]; quercetin [PMID 21632981].
WDHD1 is affected by sodium arsenite [PMID 34032870]; sunitinib [PMID 31533062]; testosterone [PMID 21592394]; tetrahydropalmatine [PMID 20109541]; trichostatin A [PMID 26272509, 27188386]; urethane [PMID 28818685]; valproic acid [PMID 23179753, 25979313, 27188386, 28001369]; vorinostat [PMID 27188386].
WDHD1 is in a complex with G3BP1; RORA.